(R)-pantothenate biosynthesis in Thermosipho melanesiensis (strain DSM 12029 / CIP 104789 / BI429)

Class: Cofactor biosynthesis

Sub-pathway: (R)-pantoate from 3-methyl-2-oxobutanoate
Step 1 of 2: 3-methyl-2-oxobutanoate hydroxymethyltransferase, gene panB (Tmel_1307), UniProt A6LMK5, EC 2.1.2.11
  (6R)-5,10-methylene-5,6,7,8-tetrahydrofolate + 3-methyl-2-oxobutanoate + H2O = 2-dehydropantoate + (6S)-5,6,7,8-tetrahydrofolate [RHEA:11824]
  Cofactors: Mg(2+)
  Location: Cytoplasm
  Evidence for the pathway: by sequence model

Sub-pathway: beta-alanine from L-aspartate
Step 1 of 1: Aspartate 1-decarboxylase, gene panD (Tmel_0284), UniProt A6LJQ5, EC 4.1.1.11
  L-aspartate + H(+) = beta-alanine + CO2 [RHEA:19497]
  Cofactors: pyruvate
  Location: Cytoplasm
  Function: Catalyzes the pyruvoyl-dependent decarboxylation of aspartate to produce beta-alanine.
  Evidence for the pathway: by sequence model

Sub-pathway: (R)-pantothenate from (R)-pantoate and beta-alanine
Step 1 of 1: Pantothenate synthetase, gene panC (Tmel_1610), UniProt A6LNF3, EC 6.3.2.1
  (R)-pantoate + beta-alanine + ATP = (R)-pantothenate + AMP + diphosphate + H(+) [RHEA:10912]
  Location: Cytoplasm
  Evidence for the pathway: by sequence model
